Causal activity model. Organism: Homo sapiens.

1. protein serine/threonine kinase activity, enabled by PRKD1 [PMID 28428613]
   input: PARP12 [PMID 34969853]
   occurs in: trans-Golgi network [PMID 19211839]
   part of: transepithelial transport [PMID 34969853]
   directly positively regulates (+) step 2 (PARP12 NAD+-protein mono-ADP-ribosyltransferase activity) [PMID 28428613]
2. NAD+-protein mono-ADP-ribosyltransferase activity, enabled by PARP12 [PMID 25043379]
   input: GOLGA1 [PMID 34969853]
   occurs in: trans-Golgi network [PMID 29070863]
   part of: transepithelial transport [PMID 34969853]
   directly positively regulates (+) step 3 (GOLGA1 molecular carrier activity) [PMID 25043379]
3. molecular carrier activity, enabled by GOLGA1 [PMID 34969853]
   input: CDH1 [PMID 34969853]
   occurs in: trans-Golgi network [PMID 17488291]
   part of: transepithelial transport [PMID 34969853]
   directly positively regulates (+) step 4 (CDH1 cell adhesion mediator activity) [PMID 34969853]
4. cell adhesion mediator activity, enabled by CDH1 [PMID 11976333]
   occurs in: plasma membrane [PMID 20859650]
   part of: cell-cell adhesion mediated by cadherin [PMID 18593713]

Gene products: CDH1, GOLGA1, PARP12, PRKD1

Model: PARP12 activated GOLGA1 activity toward E-cadherin (Human)